Reaction catalysed:
- a (3R)-3-hydroxyacyl-CoA + NAD(+) = a 3-oxoacyl-CoA + NADH + H(+)
Rhea reactions: a (3R)-3-hydroxyacyl-CoA + NAD(+) = a 3-oxoacyl-CoA + NADH + H(+) (RHEA:32711)
Pathways recorded on its proteins:
- Lipid metabolism; fatty acid beta-oxidation (7)
- Steroid biosynthesis; estrogen biosynthesis (5)
- Lipid metabolism; fatty acid biosynthesis (5)
- Lipid metabolism; mitochondrial fatty acid beta-oxidation (5)

Swiss-Prot proteins (12 in 9 organisms):
- Candida tropicalis (Yeast): P22414
- Canis lupus familiaris (Dog) (Canis familiaris): HSD17B8 (Q5TJF5)
- Drosophila melanogaster (Fruit fly): Mfe2 (Q9VXJ0)
- Homo sapiens (Human): HSD17B4 (P51659), HSD17B8 (Q92506)
- Mus musculus (Mouse): Hsd17b4 (P51660), Hsd17b8 (P50171)
- Neurospora crassa (strain ATCC 24698 / 74-OR23-1A / CBS 708.71 / DSM 1257 / FGSC 987): fox-2 (Q01373)
- Rattus norvegicus (Rat): Hsd17b4 (P97852), Hsd17b8 (Q6MGB5)
- Saccharomyces cerevisiae (strain ATCC 204508 / S288c) (Baker's yeast): FOX2 (Q02207)
- Sus scrofa (Pig): HSD17B8 (Q9XT00)

This is EC 1.1.1.n12, (3R)-hydroxyacyl-CoA dehydrogenase.
Class: Oxidoreductases (EC 1.-.-.-) > Acting on the CH-OH group of donors (EC 1.1.-.-) > With NAD(+) or NADP(+) as acceptor (EC 1.1.1.-)
